Relations of Homo sapiens LRRC71 in Comparative Toxicogenomics Database, through Pathway Commons

LRRC71 is affected by Resveratrol [PMID 23557933]; atrazine [PMID 22378314]; benzo[a]pyrene [PMID 27901495, 30157460]; bis(2-ethylhexyl) phthalate [PMID 31163220]; butanal [PMID 26079696]; glycidyl methacrylate [PMID 36641056]; hydroquinone [PMID 29221148]; paracetamol [PMID 22230336]; perfluorononanoic acid [PMID 25812627]; perfluorooctane-1-sulfonic acid [PMID 25812627]; silicon dioxide [PMID 25895662].